Target family: Opioid receptors
Class: G protein-coupled receptor

Members:
δ receptor: OPRD1 (opioid receptor delta 1)
κ receptor: OPRK1 (opioid receptor kappa 1)
μ receptor: OPRM1 (opioid receptor mu 1)
NOP receptor: OPRL1 (opioid related nociceptin receptor 1)